Organism: Homo sapiens

Regulation collected from pathway and interaction resources:
1. AR (Androgen receptor) regulates transcription of [this gene product] [HTRIdb; PMID 20610535]

Intercellular roles and location: intracellular, transmembrane, transmembrane predicted

Target: OGFOD3
Identifier: Q6PK18
Protein name: 2-oxoglutarate and iron-dependent oxygenase domain-containing protein 3